Category: NOTCH
Organism: Homo sapiens
Source: UniProt family, family

Members (8):
1. NOTCH1, NOTCH2, NOTCH2NLA, NOTCH2NLB, NOTCH2NLC, NOTCH2NLR, NOTCH3, NOTCH4